Pathway figure: Review on the Role of Bicarbonate and Proton Transporters during Sperm Capacitation in Mammals
Paper: A Review on the Role of Bicarbonate and Proton Transporters during Sperm Capacitation in Mammals. Ariadna Delgado-Bermúdez, et al. Int J Mol Sci. 2022 Jun;23(11):6333. PMC9180951, F5
Automatic matches of the figure's words to Homo sapiens gene names (unchecked): HVCN1, SLC26A3, AR, SLC4A1

Caption: Membrane channels in sperm capacitation and the acrosome reaction. When sperm enter the female tract, the plasma membrane is partially destabilized because of cholesterol depletion. Albumin does not only contribute to cholesterol depletion, but also activates HVCN1. This channel is also activated by the higher pH in the female tract and the lower concentration of Zn2+ compared to the male tract. One of the first events in the capacitation pathway is the activation of SLC4 (NBC) channels that contribute to the increase in bicarbonate concentration. This increase is also achieved through the cooperation of SLC26 channels with CFTR. The activation of CFTR inhibits ENaC channels, and these two events contribute to plasma membrane hyperpolarization. Intracellular pH alkalinization occurs in response to both HCO3− influx and H+ efflux through the plasma membrane, which activates both CatSper and SLO channels. Both high pH and increased concentration of Ca2+ activate the soluble adenylate cyclase (sAC), which increases cAMP levels and, in turn, PKA activity. The increase in tyrosine phosphorylation prepares the sperm for the AR, and hyperactivates sperm motility. In addition, downstream of the signaling pathways of tyrosine phosphorylation, SLC4A1 channels in the acrosome region are phosphorylated, which activates actin depolymerization in this region. The increase in progesterone levels that sperm encounter in the oocyte vicinity activates CatSper channels in the sperm head, which trigger the acrosome reaction.
